A drug

Properties:
Formula: C3H2ClF5O
Exact mass: 183.9714
Mol weight: 184.49

Efficacy:
Anesthetic (inhalation)

Class:
Neuropsychiatric agent
DG02030  Anesthetics
DG02027  General anesthetics
DG02028  Inhalational anaesthetics
DG01994  Halogenated hydrocarbons

This drug is Isoflurane (JP19/USP/INN).
KEGG drug D00545
Also called: Forane (TN)

Classification:
Anatomical Therapeutic Chemical (ATC) classification > N NERVOUS SYSTEM > N01 ANESTHETICS > N01A ANESTHETICS, GENERAL > N01AB Halogenated hydrocarbons > N01AB06 Isoflurane
Therapeutic category of drugs in Japan > 1  Agents affecting nervous system and sensory organs > 11  Agents affecting central nervous system > 111  General anesthetics > 1119  Others
Drug groups > Neuropsychiatric agent > DG02030  Anesthetics > DG02027  General anesthetics > DG02028  Inhalational anaesthetics > DG01994  Halogenated hydrocarbons
Drugs listed in the Japanese Pharmacopoeia > Chemicals

Comment:
Halogenated alkane derivative
Same as: C07518
Therapeutic category: 1119
ATC code: N01AB06
Product: D00545<JP/US>

Cross-references:
CAS: 26675-46-7
PubChem: 7847611
ChEBI: 6015
LigandBox: D00545
J-GLOBAL: J2.770G
